A KEGG ortholog group

[Pathways]
* Virion - Bacteriophages T4 and T7 (map03259)

[Functional classification]
* KEGG Orthology (KO) > Brite Hierarchies > Viral protein families > Viral proteins
* Viral proteins > dsDNA viruses (phages) > Escherichia phage

The ortholog described above: Straboviridae tail fiber assembly helper protein
KEGG ortholog K26806
Symbol: gp57

[References]
* Matsui T et al. Isolation and characterization of a molecular chaperone, gp57A, of bacteriophage T4. J Bacteriol 179:1846-51 (1997) PMID:9068627
